B4GALT5 (Homo sapiens): relations recorded in Comparative Toxicogenomics Database
This database curates links between chemicals and genes. Its gene-to-gene pairs are inferred by rule, often only because both genes are linked to the same chemical, so the cited papers may not show a direct effect.

B4GALT5 has its expression controlled by INS [PMID 28628672]; TNF [PMID 30547786].
B4GALT5 is affected by 17beta-estradiol [PMID 31614463]; 2,2',4,4'-Tetrabromodiphenyl ether [PMID 19095052]; 3-isobutyl-1-methyl-7H-xanthine [PMID 28628672]; Arsenic Trioxide [PMID 18439752]; CGP 52608 [PMID 28238834]; Lactic Acid [PMID 30851411]; N(alpha)-methyl-L-tryptophan [PMID 31054353]; S-(1,2-dichlorovinyl)-L-cysteine [PMID 35811015]; all-trans-retinoic acid [PMID 18052213, 20488242, 33167477]; aristolochic acid A [PMID 33212167]; arsenite(3-) [PMID 23974009]; benzo[a]pyrene [PMID 20064835]; benzo[a]pyrene diol epoxide I [PMID 19150397]; bisphenol A [PMID 28628672]; bisphenol F [PMID 28628672]; butan-1-ol [PMID 29432896]; butanal [PMID 26079696]; carmustine [PMID 15980968]; cisplatin [PMID 27594783]; cobalt dichloride [PMID 19376846]; cyclosporin A [PMID 25562108]; dexamethasone [PMID 28628672]; dicrotophos [PMID 28302478]; doxorubicin [PMID 29803840]; hexadecanoic acid [PMID 30547786].
B4GALT5 is affected by indometacin [PMID 28628672]; isobutanol [PMID 29432896]; levonorgestrel [PMID 19074003]; lipopolysaccharide [PMID 35811015]; methyl methanesulfonate [PMID 23649840, 26011545]; oleic acid [PMID 30547786]; paracetamol [PMID 22230336]; perfluorononanoic acid [PMID 25812627]; perfluorooctane-1-sulfonic acid [PMID 25812627]; perfluorooctanoic acid [PMID 25812627]; sodium arsenite [PMID 34032870]; testosterone undecanoate [PMID 19074003]; thapsigargin [PMID 29453283]; tunicamycin [PMID 22378314]; valproic acid [PMID 19101580, 29154799].
B4GALT5 is in a complex with RORA.